Reaction: H2O + Homocysteine <-> NH3 + 2-Oxobutyrate + Hydrogen sulfide (SABIO-RK)

Entamoeba histolytica: methionine gamma-lyase (EC 4.4.1.11), metg (Q86D27). Source: Identification and characterization of two isoenzymes of methionine gamma-lyase from Entamoeba histolytica: a key enzyme of sulfur-amino acid degradation in an anaerobic parasitic protist that lacks forward and reverse trans-sulfuration pathways (PMID 12920135).
  - Homocysteine + H2O => 2-Oxobutyrate + NH3 + Hydrogen sulfide; recombinant; pH 6.8, 36 °C; concentration(Homocysteine) 0.0002 to 0.01 M, Km(Homocysteine) 0.00187 ± 0.00077 M, Vmax 2.183e-05 ± 4e-06 mol s^-1 g^-1
Entamoeba histolytica: methionine gamma-lyase (EC 4.4.1.11), metg (Q86D28). Source: Identification and characterization of two isoenzymes of methionine gamma-lyase from Entamoeba histolytica: a key enzyme of sulfur-amino acid degradation in an anaerobic parasitic protist that lacks forward and reverse trans-sulfuration pathways (PMID 12920135).
  - H2O + Homocysteine => Hydrogen sulfide + 2-Oxobutyrate + NH3; recombinant; pH 6.8, 36 °C; concentration(Homocysteine) 0.0002 to 0.01 M, Km(Homocysteine) 0.0034 ± 0.00067 M, Vmax 1.633e-05 ± 1.833e-06 mol s^-1 g^-1